Target: CCDC54
Organism: Homo sapiens
Identifier: Q8NEL0
Protein name: Coiled-coil domain-containing protein 54

Regulation collected from pathway and interaction resources:
1. AR (Androgen receptor) regulates transcription of CCDC54 [HTRIdb; PMID 20610535]

Intercellular roles and location: transmembrane